iECDH1ME8569_1439: Glutathione metabolism
Organism: Escherichia coli DH1
2 reactions and 2 genes.
The model file names no subsystems; reactions are grouped by the subsystem or pathway that their identifiers have in BiGG, VMH, KEGG or MetaCyc, so a group may be only a fragment of its pathway.

reaction | equation | compartment | EC | gene rule | PMID
Glutathione peridoxase | 2 Reduced glutathione + Hydrogen peroxide → Oxidized glutathione + 2 H2O | cytosol | 1.11.1.9 | btuE [ECDH1ME8569_1654] | -
Glutathione peridoxase | 2 Reduced glutathione + Hydrogen peroxide → Oxidized glutathione + 2 H2O | cytosol | 1.11.1.9 | EcDH1_1932 | -

Genes: btuE, EcDH1_1932